The rTCA cycle
Computational exploration of the chemical structure space of possible reverse tricarboxylic acid cycle constituents. Markus Meringer, et al. Sci Rep. 2017;7:17540. PMC5727506, F1

The rTCA cycle. Light arrows represent less common alternative parts of the pathway. Note that the exit of the CoA moiety during the conversion of succinylCoA to α-ketoglutarate is not explicitly represented in this figure.
